MNXR103978: RE3576

Reaction: H2O2 (MNXM732620) + 18E-20-oxo-20-CoA-LTE4 (MNXM734422) = O2 (MNXM735438) + CoA-20-COOH-LTE4 (MNXM736784)
Mass and charge balanced.
Compounds:
- H2O2 (MNXM732620; chebi:16240), H2O2, charge 0, SMILES [H]OO[H]
- 18E-20-oxo-20-CoA-LTE4 (MNXM734422; biggM:CE6191), C44H62N8O22P3S2, charge -5, SMILES CC(C)(COP(=O)([O-])OP(=O)([O-])OC[C@H]1O[C@@H](N2C=NC3=C(N)N=CN=C32)[C@@H](O)[C@H]1OP(=O)([O-])[O-])C(O)C(=O)NCCC(=O)NCCSC(=O)/C=C/CC/C=C\C/C=C\C=CC=C[C@@H](SC[C@@H]([NH3+])C(=O)[O-])[C@@H](O)CCCC(=O)[O-]
- O2 (MNXM735438; chebi:15379), O2, charge 0, SMILES O=O
- CoA-20-COOH-LTE4 (MNXM736784; biggM:CE6190), C44H64N8O22P3S2, charge -5, SMILES CC(C)(COP(=O)([O-])OP(=O)([O-])OC[C@H]1O[C@@H](N2C=NC3=C(N)N=CN=C32)[C@@H](O)[C@H]1OP(=O)([O-])[O-])C(O)C(=O)NCCC(=O)NCCSC(=O)CCCC/C=C/C/C=C/C=C/C=C/[C@@H](SC[C@@H]([NH3+])C(=O)[O-])[C@@H](O)CCCC(=O)[O-]

The same reaction in each source database:
- BiGG RE3576X (RE3576): Hydrogen peroxide + 18E-20-oxo-20-CoA-LTE4 = O2 O2 + CoA-20-COOH-LTE4
